SynGO synapse annotation of Lrfn2
GO-CAM causal activity model. Organism: Rattus norvegicus.
Rationale: LRFN2 was enriched in postsynaptic density fractions. 15/01/2018 Pim - Based on the known transmembrane topology of the protein, the "integral component of ... membrane" term was chosen.. Experimental description: Figure legend fig 2F. Fractions were obtained from 2-week-old rat brains. 15/01/2018 Pim - Overexpressed SALM1 is of mouse species: "SALM1, SALM2, and SALM4 were obtained by PCR cloning from a mouse brain cDNA library (BD Biosciences Clontech)."
Gene products: Lrfn2

Annotated activities:
1. activity of Lrfn2 [PMID 16495444]
   occurs in: postsynaptic density membrane (part of brain) [PMID 16495444]